Hierarchy: USP Drug Classification (part 2 of 5)
KEGG BRITE hierarchy br08302

Antineoplastics
    Enasidenib [DG:DG02837]
      D11044 Enasidenib mesylate (USAN)
  IDH1/ IDH2 Inhibitors
    Vorasidenib [DG:DG03113]
      D11835 Vorasidenib citrate (USAN)
  Janus Kinase (JAK) Inhibitors [DG:DG02020]
    Momelotinib [DG:DG01366]
      D10889 Momelotinib hydrochloride hydrate (JAN)
    Pacritinib
      D11768 Pacritinib (USAN/INN)
    Ruxolitinib [DG:DG00719]
      D09960 Ruxolitinib phosphate (JAN/USAN)
  KRAS Inhibitors
    Adagrasib
      D12301 Adagrasib (USAN/INN)
    Sotorasib
      D12055 Sotorasib (JAN/USAN)
  MAPK/ MEK Inhibitors [DG:DG03137]
    Binimetinib
      D10604 Binimetinib (JAN/USAN/INN)
    Cobimetinib [DG:DG01825]
      D10615 Cobimetinib fumarate (USAN)
    Mirdametinib
      D11675 Mirdametinib (USAN)
    Selumetinib [DG:DG01414]
      D10024 Selumetinib sulfate (JAN/USAN)
  Menin Inhibitors
    Revumenib [DG:DG03279]
      D12729 Revumenib citrate (USAN)
  MET Inhibitors
    Capmatinib [DG:DG02081]
      D10891 Capmatinib hydrochloride (USAN)
    Tepotinib [DG:DG03087]
      D11073 Tepotinib hydrochloride (USAN)
  mTOR Inhibitors [DG:DG03160]
    Everolimus
      D02714 Everolimus (JAN/USAN/INN)
    Temsirolimus
      D06068 Temsirolimus (JAN/USAN/INN)
  Multitargeted Kinase Inhibitors
    Avutometinib/ Defactinib
      D13120 Avutometinib and defactinib
    Axitinib
      D03218 Axitinib (JAN/USAN)
    Cabozantinib [DG:DG01670]
      D10095 Cabozantinib s-malate (USAN)
    Capivasertib
      D11371 Capivasertib (JAN/USAN)
    Fruquintinib
      D11977 Fruquintinib (JAN/USAN)
    Lenvatinib [DG:DG01362]
      D09920 Lenvatinib mesylate (USAN)
    Neratinib [DG:DG02303]
      D10898 Neratinib maleate
    Pazopanib
      D05380 Pazopanib hydrochloride (JAN/USAN)
    Regorafenib [DG:DG00720]
      D10137 Regorafenib hydrate (JAN)
    Repotrectinib
      D11454 Repotrectinib (JAN/USAN)
    Sorafenib [DG:DG00713]
      D06272 Sorafenib tosylate (USAN)
    Sunitinib [DG:DG00712]
      D06402 Sunitinib malate (JAN/USAN)
    Tivozanib [DG:DG01375]
      D10190 Tivozanib hydrochloride (USAN)
    Tucatinib
      D11141 Tucatinib (USAN/INN)
    Vandetanib
      D06407 Vandetanib (JAN/USAN/INN)
  Multitargeted Kinase Inhibitors, ALK
    Alectinib [DG:DG01625]
      D10450 Alectinib hydrochloride (JAN)
    Brigatinib
      D10866 Brigatinib (JAN/USAN)
    Ceritinib
      D10551 Ceritinib (JAN/USAN/INN)
    Crizotinib
      D09731 Crizotinib (JAN/USAN/INN)
    Ensartinib [DG:DG02996]
      D11356 Ensartinib hydrochloride (USAN)
    Lorlatinib
      D11012 Lorlatinib (JAN/USAN/INN)
  Multitargeted Kinase Inhibitors, BCR-ABL
    Asciminib [DG:DG03004]
      D11404 Asciminib hydrochloride (JAN/USAN)
    Bosutinib [DG:DG00718]
      D09728 Bosutinib hydrate (JAN)
    Dasatinib [DG:DG00714]
      D06414 Dasatinib (USAN)
    Imatinib [DG:DG00710]
      D01441 Imatinib mesylate (USAN)
    Nilotinib [DG:DG00716]
      D08953 Nilotinib (USAN/INN)
      D06413 Nilotinib hydrochloride hydrate (JAN)
      D13008 Nilotinib D-tartrate (USAN)
      D12444 Nilotinib hydrochloride dihydrate (JAN)
    Ponatinib [DG:DG00722]
      D09951 Ponatinib hydrochloride (JAN/USAN)
  Multitargeted Kinase Inhibitors, BRAF
    Dabrafenib [DG:DG00721]
      D10104 Dabrafenib mesylate (USAN)
    Encorafenib
      D11053 Encorafenib (JAN/USAN/INN)
    Tovorafenib
      D12291 Tovorafenib (JAN/USAN/INN)
    Trametinib [DG:DG00723]
      D10176 Trametinib dimethyl sulfoxide (JAN/USAN)
    Vemurafenib
      D09996 Vemurafenib (JAN/USAN/INN)
  Multitargeted Kinase Inhibitors, CSF1R
    Pexidartinib [DG:DG02960]
      D11271 Pexidartinib hydrochloride (JAN/USAN)
    Vimseltinib [DG:DG03359]
      D13166 Vimseltinib dihydrate
  Multitargeted Kinase Inhibitors, FLT3
    Fedratinib [DG:DG02968]
      D11296 Fedratinib hydrochloride (USAN)
    Gilteritinib [DG:DG01948]
      D10800 Gilteritinib fumarate (JAN/USAN)
    Midostaurin
      D05029 Midostaurin (JAN/USAN/INN)
    Quizartinib [DG:DG01364]
      D09956 Quizartinib dihydrochloride (USAN)
  Multitargeted Kinase Inhibitors, HER2
    Lapatinib [DG:DG00715]
      D04024 Lapatinib ditosylate (USAN)
    Zongertinib
      D12879 Zongertinib (JAN/USAN/INN)
  Multitargeted Kinase Inhibitors, RET
    Pralsetinib
      D11712 Pralsetinib (USAN/INN)
    Selpercatinib
      D11713 Selpercatinib (JAN/USAN/INN)
  Multitargeted Kinase Inhibitors, ROS1
    Taletrectinib [DG:DG03226]
      D12364 Taletrectinib adipate (JAN/USAN)
  Nuclear Export Inhibitors
    Selinexor
      D11222 Selinexor (USAN/INN)
  PDGFR Alpha Inhibitors
    Avapritinib
      D11279 Avapritinib (USAN/INN)
    Ripretinib
      D11353 Ripretinib (JAN/USAN)
  Phosphatidylinositol-3-Kinase (PI3K) Inhibitors [DG:DG03139]
    Alpelisib
      D11011 Alpelisib (JAN/USAN/INN)
    Copanlisib [DG:DG01926]
      D10798 Copanlisib hydrochloride hydrate (JAN)
    Duvelisib
      D10555 Duvelisib (USAN/INN)
    Idelalisib
      D10560 Idelalisib (JAN/USAN/INN)
    Inavolisib
      D11942 Inavolisib (USAN/INN)
    Umbralisib [DG:DG02988]
      D11323 Umbralisib tosylate (USAN)
  Poly (ADP-ribose) Polymerase Inhibitors [DG:DG02942]
    Niraparib [DG:DG03120]
      D11895 Niraparib tosylate (USAN)
    Olaparib
      D09730 Olaparib (JAN/USAN/INN)
    Rucaparib [DG:DG01864]
      D10982 Rucaparib camsylate (USAN)
    Talazoparib [DG:DG01865]
      D10733 Talazoparib tosylate (USAN)
  Proteasome Inhibitors [DG:DG03134]
    Bortezomib
      D03150 Bortezomib (JAN/USAN/INN)
    Ixazomib [DG:DG01269]
      D10131 Ixazomib citrate (JAN/USAN)
  Topoisomerase Inhibitors
    Carfilzomib
      D08880 Carfilzomib (JAN/USAN/INN)
    Daunorubicin [DG:DG00697]
      D01264 Daunorubicin hydrochloride (JP19/USP)
    Doxorubicin [DG:DG00696]
      D01275 Doxorubicin hydrochloride (JP19/USP)
    Epirubicin [DG:DG00698]
      D02214 Epirubicin hydrochloride (JP19/USP)
    Etoposide [DG:DG00693]
      D00125 Etoposide (JP19/USP/INN)
      D04107 Etoposide phosphate (USAN)
    Idarubicin [DG:DG00700]
      D01747 Idarubicin hydrochloride (JP19/USP)
    Irinotecan [DG:DG00726]
      D01061 Irinotecan hydrochloride (USP)
    Teniposide
      D02698 Teniposide (USP/INN)
    Topotecan [DG:DG00725]
      D02168 Topotecan hydrochloride (USAN)
    Valrubicin
      D02697 Valrubicin (USP/INN)
  Tropomyocin Receptor Kinase Inhibitors
    Entrectinib
      D10926 Entrectinib (JAN/USAN/INN)
    Larotrectinib [DG:DG02923]
      D11138 Larotrectinib sulfate (JAN/USAN)
Monoclonal Antibody/Antibody-Drug Conjugate
  Anti-BCMA Antibodies
    Belantamab Mafodotin
      D11595 Belantamab mafodotin (USAN)
  Anti-CCR4 Antibodies
    Mogamulizumab
      D09761 Mogamulizumab (USAN)
  Anti-CD3/BCMA Antibodies
    Elranatamab
      D12058 Elranatamab (USAN)
    Linvoseltamab
      D12222 Linvoseltamab (USAN)
    Teclistamab
      D12177 Teclistamab (USAN/INN)
  Anti-CD3/CD20 Antibodies
    Epcoritamab
      D12368 Epcoritamab (USAN/INN)
    Glofitamab
      D11833 Glofitamab (USAN/INN)
    Mosunetuzumab
      D11463 Mosunetuzumab (USAN/INN)
  Anti-CD3/DLL3 Antibodies
    Tarlatamab
      D12234 Tarlatamab (USAN)
  Anti-CD3/GPRC5D Antibodies
    Talquetamab
      D12180 Talquetamab (USAN/INN)
  Anti-CD19 Antibodies
    Loncastuximab Tesirine
      D11338 Loncastuximab tesirine (USAN)
    Tafasitamab
      D11601 Tafasitamab (USAN/INN)
  Anti-CD19/CD3 Antibodies
    Blinatumomab
      D09325 Blinatumomab (USAN/INN)
  Anti-CD20 Antibodies
    Hyaluronidase/ Rituximab
      D11393 Rituximab and hyaluronidase
    Obinutuzumab
      D09321 Obinutuzumab (USAN/INN)
    Ofatumumab
      D09314 Ofatumumab (USAN/INN)
    Rituximab
      D02994 Rituximab (USAN/INN)
  Anti-CD22 Antibodies
    Inotuzumab Ozogamicin
      D08933 Inotuzumab ozogamicin (USAN/INN)
    Moxetumomab Pasudotox
      D09932 Moxetumomab pasudotox (USAN/INN)
  Anti-CD30 Antibodies
    Brentuximab Vedotin
      D09587 Brentuximab vedotin (USAN/INN)
    Enfortumab Vedotin
      D11525 Enfortumab vedotin (USAN)
    Gemtuzumab Ozogamicin
      D03259 Gemtuzumab ozogamicin (USAN)
  Anti-CD38 Antibodies
    Daratumumab
      D10777 Daratumumab (USAN)
    Daratumumab/ Hyaluronidase
      D11967 Daratumumab and hyaluronidase
    Isatuximab
      D11050 Isatuximab (USAN/INN)
  Anti-CD76b Antibodies
    Polatuzumab Vedotin
      D10761 Polatuzumab vedotin (USAN)
  Anti-c-Met Antibodies
    Telisotuzumab Vedotin
      D11344 Telisotuzumab vedotin (USAN)
  Anti-CTLA4 Antibodies
    Ipilimumab
      D04603 Ipilimumab (USAN/INN)
    Tremelimumab
      D06657 Tremelimumab (USAN/INN)
  Anti-EGFR Antibodies
    Amivantamab
      D11894 Amivantamab (USAN/INN)
    Cetuximab
      D03455 Cetuximab (USAN/INN)
    Necitumumab
      D10018 Necitumumab (USAN/INN)
    Panitumumab
      D05350 Panitumumab (USAN/INN)
  Anti-GD2 Antibodies
    Dinutuximab
      D10559 Dinutuximab (USAN/INN)
    Naxitamab
      D11416 Naxitamab (USAN)
  Anti-HER2 Antibodies
    Ado-Trastuzumab Emtansine
      D09980 Trastuzumab emtansine (USAN/INN)
    Fam-Trastuzumab Deruxtecan
      D11529 Trastuzumab deruxtecan (USAN/INN)
    Hyaluronidase/ Pertuzumab/ Trastuzumab
      D11934 Pertuzumab, trastuzumab and hyaluronidase
    Hyaluronidase/ Trastuzumab
      D11560 Trastuzumab and hyaluronidase
    Margetuximab
      D10446 Margetuximab (USAN/INN)
    Pertuzumab
      D05446 Pertuzumab (USAN/INN)
    Trastuzumab
      D03257 Trastuzumab (USAN/INN)
    Zanidatamab
      D12011 Zanidatamab (USAN/INN)
    Zenocutuzumab
      D11991 Zenocutuzumab (USAN/INN)
  Anti-Microtubulars
    Mirvetuximab Soravtansine
      D10954 Mirvetuximab soravtansine (USAN/INN)
  Anti-PD1/PDL1 Antibodies
    Atezolizumab
      D10773 Atezolizumab (USAN/INN)
    Atezolizumab/ Hyaluronidase
    Avelumab
      D10817 Avelumab (USAN/INN)
    Cemiplimab
      D11108 Cemiplimab (USAN)
    Cosibelimab
      D11946 Cosibelimab (USAN/INN)
    Dostarlimab
      D11366 Dostarlimab (USAN)
    Durvalumab
      D10808 Durvalumab (USAN/INN)
    Nivolumab
      D10316 Nivolumab (USAN/INN)
    Nivolumab/ Hyaluronidase
    Pembrolizumab
      D10574 Pembrolizumab (USAN)
    Penpulimab
      D12198 Penpulimab (USAN)
    Retifanlimab
      D11827 Retifanlimab (USAN)
    Tislelizumab
      D11487 Tislelizumab (USAN/INN)
    Toripalimab
      D12202 Toripalimab (USAN/INN)
  Anti-PDGFR Alpha Antibodies
    Olaratumab
      D09939 Olaratumab (USAN/INN)
  Anti-SLAMF7 Antibodies
    Elotuzumab
      D09337 Elotuzumab (USAN)
  Anti-Tissue Factor Antibodies
    Tisotumab Vedotin
      D11814 Tisotumab vedotin (USAN/INN)
  Anti-Trop2 Antibodies
    Datopotamab deruxtecan
      D12359 Datopotamab deruxtecan (USAN/INN)
    Sacituzumab Govitecan
      D10985 Sacituzumab govitecan (USAN/INN)
  Anti-VEGF Antibodies
    Bevacizumab
      D06409 Bevacizumab (USAN)
    Ramucirumab
      D09371 Ramucirumab (USAN)
Retinoids
  Alitretinoin
    D02815 Alitretinoin (USAN)
  Bexarotene
    D03106 Bexarotene (JAN/USAN/INN)
  Tretinoin [DG:DG00433]
    D00094 Tretinoin (JAN/USP/INN)
Antineoplastic Adjuncts/Mitigators
  Allopurinol [DG:DG00779]
    D00224 Allopurinol (JP19/USP/INN)
    D07564 Allopurinol sodium
  Amifostine
    D00226 Amifostine (USP)
  Clonidine [DG:DG00249]
    D00604 Clonidine hydrochloride (JP19/USP)
  Denosumab
    D03684 Denosumab (USAN)
  Dexrazoxane [DG:DG01162]
    D03730 Dexrazoxane (JAN/USAN/INN)
    D07807 Dexrazoxane hydrochloride
  Leucovorin [DG:DG02073]
    D01211 Leucovorin calcium (USP)
  Levoleucovorin [DG:DG03003]
    D04715 Levoleucovorin calcium (USAN)
    D11555 Calcium levofolinate hydrate (JP19)
  Mesna
    D01459 Mesna (JAN/USP/INN)
  Palifermin
    D05338 Palifermin (USAN/INN)
  Pamidronate [DG:DG00782]
    D00941 Pamidronate disodium (USP)
  Rasburicase
    D05704 Rasburicase (USAN/INN)
  Trilaciclib [DG:DG03146]
    D11987 Trilaciclib dihydrochloride
  Zoledronic Acid [DG:DG00787]
    D01968 Zoledronic acid (USAN)
Antineoplastics, Other
  Antineoplastics, Miscellaneous
    Aldesleukin
      D00748 Aldesleukin (USAN/INN)
    Arsenic Trioxide
      D02106 Arsenic trioxide (JP19/USAN)
    Asparaginase Erwinia (Recombinant)
      D02997 Asparaginase (USAN)
    Asparaginase Erwinia chrysanthemi
      D02997 Asparaginase (USAN)
    Bleomycin [DG:DG00705]
      D02177 Bleomycin sulfate (JP19/USP)
      D03229 Bleomycin hydrochloride (JP19)
    Cabazitaxel [DG:DG00695]
      D10452 Cabazitaxel acetonate (JAN)
    Calaspargase pegol
      D10096 Calaspargase pegol (USAN)
    Cedazuridine/ Decitabine
      D11848 Decitabine and cedazuridine
    Dactinomycin
      D00214 Dactinomycin (USP)
    Daunorubicin/ Cytarabine
      D11390 Daunorubicin and cytarabine
    Degarelix [DG:DG00736]
      D09400 Degarelix acetate (JAN)
    Docetaxel [DG:DG00694]
      D02165 Docetaxel (USP)
      D07866 Docetaxel (JAN/INN)
    Eribulin
      D08914 Eribulin mesylate (USAN)
    Goserelin [DG:DG00731]
      D00573 Goserelin acetate (JP19/USP)
    Hydroxyurea
      D00341 Hydroxyurea (USP)
    Imetelstat [DG:DG03283]
      D09630 Imetelstat sodium (USAN)
    Ixabepilone
      D04645 Ixabepilone (JAN/USAN/INN)
    Lanreotide
      D04666 Lanreotide acetate (JAN/USAN)
    Leucovorin [DG:DG02073]
      D01211 Leucovorin calcium (USP)
    Leuprolide [DG:DG00730]
      D00989 Leuprolide acetate (USP)
    Levoleucovorin [DG:DG03003]
      D04715 Levoleucovorin calcium (USAN)
      D11555 Calcium levofolinate hydrate (JP19)
    Mitomycin
      D00208 Mitomycin (USP/INN)
    Mitotane
      D00420 Mitotane (JAN/USP/INN)
    Mitoxantrone [DG:DG00701]
      D02166 Mitoxantrone hydrochloride (JAN/USP)
    Niraparib/ Abiraterone Acetate
      D12653 Niraparib and abiraterone
    Nirogacestat [DG:DG03016]
      D11453 Nirogacestat hydrobromide (USAN)
    Nogapendekin Alfa Inbakicept
      D12888 Nogapendekin alfa inbakicept
    Octreotide [DG:DG00501]
      D06495 Octreotide acetate (USP)
      D02250 Octreotide acetate (JAN)
    Omacetaxine Mepesuccinate
      D08956 Omacetaxine mepesuccinate (USAN)
    Paclitaxel [DG:DG01430]
      D00491 Paclitaxel (JAN/USP/INN)
    Pegaspargase
      D05387 Pegaspargase (JAN/USAN/INN)
    Relugolix
      D10888 Relugolix (JAN/USAN/INN)
    Sipuleucel-T/ Lactated Ringers
      D06644 Sipuleucel-T (USP)
    Talimogene Laherparepvec
      D09966 Talimogene laherparepvec (USAN)
    Tebentafusp
      D12296 Tebentafusp (USAN/INN)
    Tipiracil/ Trifluridine
      D10526 Trifluridine and tipiracil hydrochloride
    Triptorelin [DG:DG00732]
      D06248 Triptorelin pamoate (USAN)
    Uridine Triacetate
      D09985 Uridine triacetate (USAN/INN)
    Ziv-aflibercept
      D09574 Aflibercept (USAN/INN)

Anti-Obesity Agents
Benzphetamine [DG:DG01755]
  D07515 Benzfetamine hydrochloride
Bupropion Hydrochloride/ Naltrexone Hydrochloride
  D10751 Naltrexone and bupropion
Diethylpropion [DG:DG00104]
  D03801 Diethylpropion hydrochloride (USP)
Liraglutide
  D06404 Liraglutide (USAN/INN)
Orlistat
  D04028 Orlistat (JAN/USP/INN)
Phendimetrazine [DG:DG01537]
  D02080 Phendimetrazine tartrate (USP)
Phentermine [DG:DG00102]
  D05459 Phentermine hydrochloride (USP)
Phentermine Hydrochloride/ Topiramate
  D11710 Phentermine and topiramate
Semaglutide
  D10025 Semaglutide (USAN/INN)
Tirzepatide
  D11360 Tirzepatide (JAN/USAN)

Antiparasitics
Anthelmintics
  Albendazole [DG:DG01022]
    D00134 Albendazole (JAN/USP/INN)
  Ivermectin
    D00804 Ivermectin (JAN/USP/INN)
  Mebendazole
    D00368 Mebendazole (JAN/USP/INN)
  Moxidectin
    D05084 Moxidectin (USP/INN)
  Praziquantel
    D00471 Praziquantel (JAN/USP/INN)
  Triclabendazole
    D07364 Triclabendazole (USAN/INN)
Antiprotozoals
  Miltefosine
    D02494 Miltefosine (INN)
  Artemether/ Lumefantrine
    D02484 Artemether and lumefantrine
  Atovaquone/ Proguanil Hydrochloride
    D02472 Atovaquone and proguanil hydrochloride
  Chloroquine [DG:DG01014]
    D02125 Chloroquine phosphate (USP)
  Hydroxychloroquine [DG:DG01015]
    D02114 Hydroxychloroquine sulfate (JAN/USP)
  Mefloquine [DG:DG01020]
    D00831 Mefloquine hydrochloride (JP19/USP)
  Primaquine [DG:DG01016]
    D02126 Primaquine phosphate (JAN/USP)
  Pyrimethamine
    D00488 Pyrimethamine (JAN/USP/INN)
  Quinine [DG:DG01019]
    D02262 Quinine sulfate (USP)
  Tafenoquine [DG:DG01834]
    D10670 Tafenoquine succinate (USAN)
  Atovaquone
    D00236 Atovaquone (JAN/USP/INN)
  Benznidazole
    D02489 Benznidazole (USAN/INN)
  Nifurtimox
    D00833 Nifurtimox (USAN/INN)
  Nitazoxanide
    D02486 Nitazoxanide (USAN/INN)
  Pentamidine [DG:DG01902]
    D00834 Pentamidine isethionate (USP)
  Pyrimethamine
    D00488 Pyrimethamine (JAN/USP/INN)

Antiparkinson Agents
Anticholinergics
  Benztropine [DG:DG00859]
    D00778 Benztropine mesylate (USP)
  Diphenhydramine [DG:DG00390]
    D00669 Diphenhydramine hydrochloride (JP19/USP)
  Trihexyphenidyl [DG:DG00851]
    D00787 Trihexyphenidyl hydrochloride (JP19/USP)
Dopamine Agonists
  Apomorphine [DG:DG00486]
    D02004 Apomorphine hydrochloride (USP)
  Bromocriptine [DG:DG00452]
    D00780 Bromocriptine mesylate (USP)
  Pramipexole [DG:DG00863]
    D00559 Pramipexole dihydrochloride (USP)
  Ropinirole [DG:DG00862]
    D00784 Ropinirole hydrochloride (JAN/USP)
  Rotigotine
    D05768 Rotigotine (JAN/USAN/INN)
Dopamine Precursors and/or L-Amino Acid Decarboxylase Inhibitors
  Carbidopa
    D00558 Carbidopa (USP)
  Carbidopa/ Levodopa
    D00253 Carbidopa hydrate and levodopa
  Levodopa
    D00059 Levodopa (JP19/USP/INN)
Monoamine Oxidase B (MAO-B) Inhibitors
  Rasagiline [DG:DG00865]
    D02562 Rasagiline mesylate (USAN)
  Safinamide [DG:DG01260]
    D10191 Safinamide mesylate (USAN)
  Selegiline [DG:DG00864]
    D00785 Selegiline hydrochloride (JAN/USP)
Antiparkinson Agents, Other
  Carbidopa/ Entacapone/ Levodopa
    D10293 Carbidopa, levodopa and entacapone
  Istradefylline
    D04641 Istradefylline (JAN/USAN/INN)
  Entacapone
    D00781 Entacapone (JP19/USP/INN)
  Opicapone
    D10825 Opicapone (JAN/USAN/INN)
  Tolcapone
    D00786 Tolcapone (JAN/USP/INN)
  Amantadine [DG:DG00860]
    D00777 Amantadine hydrochloride (JP19/USP)

Antipsychotics
1st Generation/Typical
  Chlorpromazine [DG:DG00867]
    D00789 Chlorpromazine hydrochloride (JP19/USP)
    D04034 Chlorpromazine phenolphthalinate (JAN)
  Fluphenazine [DG:DG00874]
    D00791 Fluphenazine hydrochloride (JAN/USP)
    D00793 Fluphenazine decanoate (JAN/USP)
    D02163 Fluphenazine maleate (JAN)
  Haloperidol [DG:DG00885]
    D00136 Haloperidol (JP19/USP/INN)
    D01898 Haloperidol decanoate (JAN/USP)
    D08035 Haloperidol lactate
  Loxapine [DG:DG00897]
    D02340 Loxapine (USAN/INN)
    D00794 Loxapine succinate (USP)
  Perphenazine [DG:DG00875]
    D00503 Perphenazine (JP19/USP/INN)
    D02037 Perphenazine maleate (JP19)
    D04038 Perphenazine fendizoate (JAN)
    D04965 Perphenazine hydrochloride
  Pimozide
    D00560 Pimozide (JP19/USP/INN)
  Prochlorperazine [DG:DG00876]
    D00493 Prochlorperazine (JAN/USP/INN)
    D00479 Prochlorperazine maleate (JP19/USP)
    D02609 Prochlorperazine edisylate (USP)
    D02022 Prochlorperazine mesilate (JAN)
  Thioridazine [DG:DG00882]
    D00798 Thioridazine hydrochloride (JP19/USP)
  Thiothixene [DG:DG00895]
    D00374 Thiothixene (USP)
  Trifluoperazine [DG:DG00877]
    D00799 Trifluoperazine hydrochloride (JAN/USP)
2nd Generation/Atypical
  Aripiprazole [DG:DG00906]
    D01164 Aripiprazole (JP19/USP/INN)
    D10364 Aripiprazole lauroxil (USAN)
    D10516 Aripiprazole hydrate (JAN)
  Asenapine [DG:DG03100]
    D11769 Asenapine (INN)
    D02995 Asenapine maleate (JAN/USAN)
  Brexpiprazole
    D10309 Brexpiprazole (JAN/USAN/INN)
  Cariprazine [DG:DG01305]
    D09876 Cariprazine hydrochloride (JAN/USAN)
  Iloperidone
    D02666 Iloperidone (USAN/INN)
  Lumateperone [DG:DG02937]
    D11170 Lumateperone tosylate (USAN)
  Lurasidone
    D04820 Lurasidone hydrochloride (JAN/USAN)
  Olanzapine [DG:DG00898]
    D00454 Olanzapine (JAN/USP/INN)
    D06623 Olanzapine pamoate (USAN)
  Olanzapine/ Samidorphan
    D12117 Olanzapine and samidorphan
  Paliperidone [DG:DG00907]
    D05339 Paliperidone (JAN/USP/INN)
    D05340 Paliperidone palmitate (JAN/USAN)
  Pimavanserin
    D08969 Pimavanserin tartrate (USAN)
  Quetiapine [DG:DG00899]
    D00458 Quetiapine fumarate (JP19/USP)
  Risperidone
    D00426 Risperidone (JP19/USP/INN)
  Ziprasidone [DG:DG00892]
    D01939 Ziprasidone hydrochloride (USP)
    D02100 Ziprasidone mesylate (USAN)
Antipsychotics, Other
  Clozapine
    D00283 Clozapine (JAN/USP/INN)
  Xanomeline/ Trospium
    D12968 Xanomeline and trospium chloride

Antispasticity Agents
Baclofen
  D00241 Baclofen (JP19/USP/INN)
Dantrolene [DG:DG00778]
  D02274 Dantrolene sodium (USP)
Tizanidine [DG:DG00773]
  D00776 Tizanidine hydrochloride (JP19/USP)

Antivirals
Anti-cytomegalovirus (CMV) Agents
  Cidofovir [DG:DG00648]
    D00273 Cidofovir (USAN/INN)
  Foscarnet [DG:DG00651]
    D02267 Foscarnet sodium hydrate (JAN)
  Ganciclovir [DG:DG00646]
    D00333 Ganciclovir (JAN/USP/INN)
    D04301 Ganciclovir sodium (USAN)
  Letermovir
    D10801 Letermovir (JAN/USAN/INN)
  Maribavir
    D04859 Maribavir (JAN/USAN/INN)
  Valganciclovir [DG:DG00649]
    D03256 Valganciclovir hydrochloride (JAN/USP)
Anti-hepatitis B (HBV) Agents
  Adefovir [DG:DG01224]
    D01655 Adefovir dipivoxil (USAN)
  Entecavir [DG:DG00661]
    D04008 Entecavir (USP)
  Lamivudine
    D00353 Lamivudine (JAN/USP/INN)
  Tenofovir [DG:DG01223]
    D01982 Tenofovir disoproxil fumarate (JAN/USAN)
    D10605 Tenofovir alafenamide fumarate (JAN/USAN)
Anti-hepatitis C (HCV) Agents
  Daclatasvir [DG:DG01669]
    D10105 Daclatasvir dihydrochloride (USAN)
  Ribavirin
    D00423 Ribavirin (JP19/USP/INN)
  Sofosbuvir
    D10366 Sofosbuvir (JAN/USAN/INN)
  Dasabuvir/ Ombitasvir/ Paritaprevir/ Ritonavir
    D10582 Dasabuvir, ombitasvir, paritaprevir and ritonavir
  Elbasvir/ Grazoprevir
    D10778 Elbasvir and grazoprevir
  Glecaprevir/ Pibrentasvir
    D11014 Glecaprevir and pibrentasvir
  Ledipasvir/ Sofosbuvir
    D10578 Ledipasvir and sofosbuvir
  Ombitasvir/ Paritaprevir/ Ritonavir
    D10745 Ombitasvir, paritaprevir and ritonavir
  Sofosbuvir/ Velpatasvir
    D10827 Sofosbuvir and velpatasvir
  Sofosbuvir/ Velpatasvir/ Voxilaprevir
    D10900 Sofosbuvir, velpatasvir and voxilaprevir
Antiherpetic Agents
  Acyclovir [DG:DG00406]
    D00222 Acyclovir (USP)
    D02764 Acyclovir sodium (USAN)
  Famciclovir
    D00317 Famciclovir (JAN/USP/INN)
  Foscarnet [DG:DG00651]
    D02267 Foscarnet sodium hydrate (JAN)
  Trifluridine
    D00391 Trifluridine (JAN/USP/INN)
  Valacyclovir [DG:DG00647]
    D00398 Valacyclovir hydrochloride (USP)
    D10518 Valaciclovir hydrochloride hydrate (JAN)
Anti-HIV Agents, Integrase Inhibitors (INSTI) [DG:DG03135]
  Cabotegravir [DG:DG01628]
    D10548 Cabotegravir (JAN/USAN/INN)
    D10549 Cabotegravir sodium (JAN/USAN)
  Dolutegravir [DG:DG00667]
    D10113 Dolutegravir sodium (JAN/USAN)
  Raltegravir [DG:DG00666]
    D07133 Raltegravir potassium (JAN/USAN)
Anti-HIV Agents, Non-nucleoside Reverse Transcriptase Inhibitors (NNRTI) [DG:DG01656]
  Doravirine
    D10624 Doravirine (JAN/USAN/INN)
  Efavirenz
    D00896 Efavirenz (JAN/USP/INN)
  Etravirine
    D04112 Etravirine (JAN/USAN/INN)
  Nevirapine
    D00435 Nevirapine (JAN/USP/INN)
  Rilpivirine [DG:DG00663]
    D09958 Rilpivirine hydrochloride (JAN/USAN)
Anti-HIV Agents, Nucleoside and Nucleotide Reverse Transcriptase Inhibitors (NRTI)
  Abacavir [DG:DG00660]
    D00891 Abacavir sulfate (JAN/USP)
  Didanosine
    D00296 Didanosine (JAN/USP/INN)
  Emtricitabine
    D01199 Emtricitabine (JAN/USAN/INN)
  Lamivudine
    D00353 Lamivudine (JAN/USP/INN)
  Stavudine
    D00445 Stavudine (USAN/INN)
  Tenofovir [DG:DG01223]
    D01982 Tenofovir disoproxil fumarate (JAN/USAN)
  Zidovudine
    D00413 Zidovudine (JP19/USP/INN)
Anti-HIV Agents, Protease Inhibitors (PI)
  Atazanavir [DG:DG00657]
    D01276 Atazanavir sulfate (JAN/USAN)
  Darunavir [DG:DG00659]
    D06478 Darunavir ethanolate (JAN)
  Fosamprenavir [DG:DG00656]
    D03835 Fosamprenavir calcium (USAN)
    D02867 Fosamprenavir calcium hydrate (JAN)
  Indinavir [DG:DG00654]
    D00897 Indinavir sulfate (USP)
  Nelfinavir [DG:DG00655]
    D00899 Nelfinavir mesylate (USAN/INN)
  Ritonavir
    D00427 Ritonavir (JAN/USP/INN)
  Saquinavir [DG:DG00653]
    D01160 Saquinavir mesylate (USP)
  Tipranavir [DG:DG00658]
    D08605 Tipranavir (INN)
Anti-HIV Agents, Other
  Cobicistat
    D09881 Cobicistat (JAN/USAN/INN)
  Enfuvirtide
    D02499 Enfuvirtide (USAN/INN)
  Fostemsavir [DG:DG01860]
    D10708 Fostemsavir tromethamine (USAN)
  Ibalizumab
    D09575 Ibalizumab (USAN/INN)
  Lenacapavir [DG:DG03165]
    D12162 Lenacapavir sodium (JAN/USAN)
  Maraviroc
    D06670 Maraviroc (JAN/INN)
Anti-HIV Combinations
  Abacavir Sulfate/ Dolutegravir/ Lamivudine
    D10600 Dolutegravir, abacavir and lamivudine
  Abacavir Sulfate/ Lamivudine
    D08775 Abacavir sulfate and lamivudine
  Abacavir Sulfate/ Lamivudine/ Zidovudine
    D10838 Abacavir, lamivudine and zidovudine
  Atazanavir Sulfate/ Cobicistat
    D10753 Atazanavir and cobicistat
  Bictegravir Sodium/ Emtricitabine/ Tenofovir Alafenamide Fumarate
    D11039 Bictegravir, emtricitabine and tenofovir alafenamide
  Cabotegravir/ Rilpivirine
    D11966 Cabotegravir and rilpivirine
  Cobicistat/ Darunavir
    D10832 Darunavir and cobicistat
  Cobicistat/ Darunavir/ Emtricitabine/ Tenofovir Alafenamide
    D11382 Darunavir, cobicistat, emtricitabine and tenofovir alafenamide
  Cobicistat/ Elvitegravir/ Emtricitabine/ Tenofovir Alafenamide
    D10755 Elvitegravir, cobicistat, emtricitabine and tenofovir alafenamide
  Cobicistat/ Elvitegravir/ Emtricitabine/ Tenofovir Disoproxil Fumarate
    D10756 Elvitegravir, cobicistat, emtricitabine and tenofovir disoproxil
  Dolutegravir Sodium/ Lamivudine
    D11522 Dolutegravir and lamivudine
  Dolutegravir Sodium/ Rilpivirine
    D11282 Dolutegravir sodium and rilpivirine hydrochloride
  Doravirine/ Lamivudine/ Tenofovir Disoproxil Fumarate
    D11396 Doravirine, lamivudine and tenofovir disoproxil
  Efavirenz/ Emtricitabine/ Tenofovir Disoproxil Fumarate
    D10851 Efavirenz, emtricitabine and tenofovir disoproxil
  Efavirenz/ Lamivudine/ Tenofovir Disoproxil Fumarate
    D11392 Efavirenz, lamivudine and tenofovir disoproxil fumarate
  Emtricitabine/ Rilpivirine/ Tenofovir Alafenamide Fumarate
    D10836 Emtricitabine, rilpivirine and tenofovir alafenamide
  Emtricitabine/ Rilpivirine/ Tenofovir Disoproxil Fumarate
    D10571 Rilpivirine hydrochloride, tenofovir disoproxil fumarate and emtricitabine
  Emtricitabine/ Tenofovir Alafenamide Fumarate
    D10835 Emtricitabine and tenofovir alafenamide
  Emtricitabine/ Tenofovir Disoproxil Fumarate
    D02297 Emtricitabine and tenofovir disoproxil
  Lamivudine/ Tenofovir Disoproxil Fumarate
    D11395 Lamivudine and tenofovir disoproxil
  Lamivudine/ Zidovudine
    D07507 Zidovudine and lamivudine
  Lopinavir/ Ritonavir
    D02498 Lopinavir and ritonavir
Anti-influenza Agents
  Amantadine [DG:DG00860]
    D00777 Amantadine hydrochloride (JP19/USP)
  Baloxavir Marboxil [DG:DG02962]
    D11021 Baloxavir marboxil (JAN/USAN/INN)
  Oseltamivir [DG:DG00665]
    D00900 Oseltamivir phosphate (JAN/USP)
  Peramivir
    D03829 Peramivir (USAN/INN)
  Rimantadine [DG:DG00650]
    D00901 Rimantadine hydrochloride (USP)
  Zanamivir [DG:DG00664]
    D00902 Zanamivir (USP/INN)
    D01937 Zanamivir hydrate (JAN)
Antivirals, Coronavirus Agents
  Nirmatrelvir/ Ritonavir
    D12269 Nirmatrelvir and ritonavir
Antivirals, Respiratory Syncytial Virus Agents
  Clesrovimab
    D12153 Clesrovimab (USAN)
  Nirsevimab
    D11380 Nirsevimab (USAN)

Anxiolytics
Benzodiazepines
  Alprazolam
    D00225 Alprazolam (JP19/USP/INN)
  Chlordiazepoxide [DG:DG00908]
    D00693 Chlordiazepoxide hydrochloride (JAN/USP)
    D00267 Chlordiazepoxide (JP19/USP/INN)
  Clonazepam
    D00280 Clonazepam (JP19/USP/INN)
  Clorazepate [DG:DG01218]
    D00694 Clorazepate dipotassium (JP19/USP)
  Diazepam
    D00293 Diazepam (JP19/USP/INN)
  Lorazepam
    D00365 Lorazepam (JP19/USP/INN)
  Oxazepam
    D00464 Oxazepam (JAN/USP/INN)
SSRIs/SNRIs (Selective Serotonin Reuptake Inhibitors/Serotonin and Norepinephrine Reuptake Inhibitors)
  Duloxetine [DG:DG00962]
    D01179 Duloxetine hydrochloride (JAN/USP)
  Escitalopram [DG:DG00947]
    D02567 Escitalopram oxalate (JAN/USP)
  Paroxetine [DG:DG00944]
    D02260 Paroxetine hydrochloride hemihydrate (USP)
    D05374 Paroxetine hydrochloride (USP)
    D05375 Paroxetine mesylate (USAN)
  Sertraline [DG:DG00945]
    D00825 Sertraline hydrochloride (JAN/USP)
  Venlafaxine [DG:DG00959]
    D00821 Venlafaxine hydrochloride (JAN/USP)
Anxiolytics, Other
  Buspirone [DG:DG00913]
    D00702 Buspirone hydrochloride (USP)
  Doxepin [DG:DG00937]
    D00814 Doxepin hydrochloride (USP)
  Hydroxyzine [DG:DG00912]
    D00672 Hydroxyzine hydrochloride (JP19/USP)
    D01096 Hydroxyzine pamoate (JP19/USP)
  Meprobamate
    D00376 Meprobamate (JAN/USP/INN)

Bipolar Agents
Mood Stabilizers
  Carbamazepine
    D00252 Carbamazepine (JP19/USP/INN)
  Divalproex [DG:DG00849]
    D00304 Divalproex sodium (USP)
  Lamotrigine
    D00354 Lamotrigine (JAN/USP/INN)
  Lithium [DG:DG00903]
    D00801 Lithium carbonate (JP19/USP)
    D04749 Lithium citrate (USP)
  Valproic Acid [DG:DG00849]
    D00399 Valproic acid (USP)
    D00710 Valproate sodium (USAN)
Bipolar Agents, Other
  Aripiprazole [DG:DG00906]
    D01164 Aripiprazole (JP19/USP/INN)
    D10516 Aripiprazole hydrate (JAN)
  Asenapine
    D02995 Asenapine maleate (JAN/USAN)
  Lurasidone
    D04820 Lurasidone hydrochloride (JAN/USAN)
  Olanzapine [DG:DG00898]
    D00454 Olanzapine (JAN/USP/INN)
    D06623 Olanzapine pamoate (USAN)
  Olanzapine/ Samidorphan
    D12117 Olanzapine and samidorphan
  Quetiapine [DG:DG00899]
    D00458 Quetiapine fumarate (JP19/USP)
  Risperidone
    D00426 Risperidone (JP19/USP/INN)
  Ziprasidone [DG:DG00892]
    D01939 Ziprasidone hydrochloride (USP)

Blood Glucose Regulators
Antidiabetic Agents
  Biguanides
    Metformin [DG:DG00113]
      D00944 Metformin hydrochloride (JP19/USP)
  Dipeptidyl Peptidase-4 (DPP-4) Inhibitor
    Alogliptin
      D06553 Alogliptin benzoate (JAN/USAN)
    Linagliptin
      D09566 Linagliptin (JAN/USAN/INN)
    Saxagliptin [DG:DG00119]
      D10262 Saxagliptin hydrochloride
      D09753 Saxagliptin hydrate (JAN)
    Sitagliptin [DG:DG00118]
      D06645 Sitagliptin phosphate (USAN)
  GLP-1 Receptor Agonist
    Albiglutide
      D08843 Albiglutide (USAN)
    Dulaglutide
      D09889 Dulaglutide (USAN/INN)
    Exenatide
      D04121 Exenatide (JAN/USAN/INN)
    Liraglutide
      D06404 Liraglutide (USAN/INN)
    Lixisenatide
      D09729 Lixisenatide (JAN/USAN/INN)
    Semaglutide
      D10025 Semaglutide (USAN/INN)
    Tirzepatide
      D11360 Tirzepatide (JAN/USAN)
  Sodium-Glucose Co-Transporter 2 (SGLT2) Inhbitor
    Bexagliflozin
      D10865 Bexagliflozin (USAN)
    Canagliflozin
      D09592 Canagliflozin (USAN/INN)
    Dapagliflozin [DG:DG00122]
      D09763 Dapagliflozin propanediol (USAN)
    Empagliflozin
      D10459 Empagliflozin (JAN/USAN/INN)
    Ertugliflozin [DG:DG02836]
      D11043 Ertugliflozin pidolate
  Sulfonylureas
    Glimepiride
      D00593 Glimepiride (JP19/USP/INN)
    Glipizide
      D00335 Glipizide (USP/INN)
    Glyburide
      D00336 Glyburide (USP)
    Tolbutamide [DG:DG00115]
      D00380 Tolbutamide (JAN/USP/INN)
  Thiazolidinedione
    Pioglitazone [DG:DG00117]
      D00945 Pioglitazone hydrochloride (JP19/USP)
    Rosiglitazone [DG:DG00116]
      D00596 Rosiglitazone maleate (JAN/USP)
  Glucose Control Agents, Other
    Acarbose
      D00216 Acarbose (JAN/USAN/INN)
    Bromocriptine [DG:DG00452]
      D00780 Bromocriptine mesylate (USP)
    Colesevelam [DG:DG00361]
      D03582 Colesevelam hydrochloride (USAN)
    Miglitol
      D00625 Miglitol (JP19/USAN/INN)
    Nateglinide
      D01111 Nateglinide (JP19/USP/INN)
    Pramlintide [DG:DG00120]
      D05595 Pramlintide acetate (USAN)
    Repaglinide
      D00594 Repaglinide (JAN/USP/INN)
    Teplizumab
      D09013 Teplizumab (USAN/INN)
Antidiabetic Combinations
  Alogliptin Benzoate/ Metformin Hydrochloride
    D10253 Alogliptin benzoate and metformin hydrochloride
  Alogliptin Benzoate/ Pioglitazone Hydrochloride
    D10159 Alogliptin benzoate and pioglitazone hydrochloride
  Canagliflozin/ Metformin Hydrochloride
    D10587 Canagliflozin and metformin
  Dapagliflozin Propanediol/ Metformin Hydrochloride
    D10586 Dapagliflozin and metformin
  Dapagliflozin Propanediol/ Metformin Hydrochloride / Saxagliptin
    D11711 Dapagliflozin, metformin and saxagliptin
  Dapagliflozin Propanediol/ Saxagliptin
    D10826 Saxagliptin and dapagliflozin
  Empagliflozin/ Linagliptin
    D10588 Empagliflozin and linagliptin
  Empagliflozin/ Linagliptin/ Metformin Hydrochloride
    D11856 Empagliflozin, linagliptin and metformin hydrochloride
  Empagliflozin/ Metformin Hydrochloride
    D10752 Empagliflozin and metformin
  Ertugliflozin/ Metformin Hydrochloride
    D11067 Ertugliflozin and metformin
  Ertugliflozin/ Sitagliptin
